OGT (Homo sapiens): relations recorded in PhosphoSitePlus

OGT has its phosphorylation controlled by CHEK1 [PMID 18669648, 20068231, 21712546, 21851590, 22424773, 22496350 and 8 more]; GSK3B [PMID 23395175].